Pathway figure: RAS pathway in cancer
Paper: RAS: Striking at the Core of the Oncogenic Circuitry. Ryan C. Gimple, et al. Front Oncol. 2019;9:965. PMC6798062, F1
Candidate Homo sapiens genes, from OCR of the figure and alias matching: HDAC6, SIRT2, WHR1, LZTR1, NF1, TIAM1, BAD, MTOR, RHO, FOS, MYC, JUN

Caption: RAS pathway in cancer. This diagram demonstrates (1) the upstream activators of RAS signaling (2) regulators of RAS membrane localization, (3) regulators of RAS activity, (4) downstream signaling effector pathways, and (5) downstream functional effects of RAS signaling in cancers.
